Enzyme: gamma-glutamyl hercynylcysteine S-oxide hydrolase
EC 3.5.1.118
Class: Hydrolases > Acting on carbon-nitrogen bonds, other than peptide bonds > In linear amides
Systematic name: gamma-glutamyl-S-(hercyn-2-yl)cysteine S-oxide amidohydrolase
Also called: EgtC

Reaction:
* gamma-L-glutamyl-S-(hercyn-2-yl)-L-cysteine S-oxide + H2O = S-(hercyn-2-yl)-L-cysteine S-oxide + L-glutamate

Reactions in KEGG:
* gamma-L-Glutamyl-S-(hercyn-2-yl)-L-cysteine S-oxide + H2O <=> S-(Hercyn-2-yl)-L-cysteine S-oxide + L-Glutamate (R11021)

Substrates:
* gamma-L-glutamyl-S-(hercyn-2-yl)-L-cysteine S-oxide; H2O

Products:
* S-(hercyn-2-yl)-L-cysteine S-oxide; L-glutamate

Pathways:
* Histidine metabolism (map00340)
* Metabolic pathways (map01100)

Comment:
* The enzyme is part of the biosynthesis pathway of ergothioneine in mycobacteria.

Orthologs:
* gamma-glutamyl hercynylcysteine S-oxide hydrolase (egtC, K07008)

History:
* EC 3.5.1.118 created 2015

References:
* Seebeck FP. In vitro reconstitution of Mycobacterial ergothioneine biosynthesis. J Am Chem Soc 132:6632-3 (2010) PMID:20420449
